Caffeyl alcohol (cpd08986) in ModelSEED biochemistry

formula C9H10O3, charge 0, mass 166.0; SMILES OC/C=C/c1ccc(O)c(O)c1; InChIKey ZCKDCRKBURQZPT-OWOJBTEDSA-N

Synonyms: (E)-caffeyl alcohol; 3,4-dihydroxycinnamyl alcohol; 4-[(1E)-3-hydroxyprop-1-en-1-yl]benzene-1,2-diol

KEGG C12206; ChEBI 31334

Formed in:
- NADPH + H+ + Caffeyl aldehyde <=> NADP + Caffeyl alcohol (rxn04425, EC 1.1.1.195)
- p-Coumaryl alcohol => Caffeyl alcohol (rxn04434)
Consumed in:
- S-Adenosyl-L-methionine + Caffeyl alcohol <=> S-Adenosyl-homocysteine + H+ + Coniferol (rxn04429, EC 2.1.1.68)